EC 3.2.1.15: polygalacturonase (BRENDA) (part 5 of 10)
Reaction: Random hydrolysis of (1->4)-alpha-D-galactosiduronic linkages in pectate and other galacturonans

Protein in Borassus flabellifer: studied in [Sandeep 2014]
Substrates and products in Borassus flabellifer: poly-D-galacturonic acid + H2O -> D-galacturonic acid [Sandeep 2014]
Metals and ions in Borassus flabellifer: Ca2+ (activates 46% at 0.5 mM) [Sandeep 2014]; Mg2+ (activates 10% at 0.5 mM) [Sandeep 2014]; no effects by 0.5 mM of Mn2+, Na+, and K+ [Sandeep 2014]
Activators (+) in Borassus flabellifer: 2-mercaptoethanol (slight activation at 0.1-0.5 mM) [Sandeep 2014]; PEG (slight activation at 0.1 mM, no more at 0.5 mM) [Sandeep 2014]
Inhibitors (-) in Borassus flabellifer: Ba2+ (12% inhibition at 0.5 mM) [Sandeep 2014]; Cd2+ (98% inhibition at 0.5 mM) [Sandeep 2014]; cetyltrimethylammonium bromide (67% inhibition at 0.5%) [Sandeep 2014]; Cu2+ (23% inhibition at 0.5 mM) [Sandeep 2014]; Fe2+ (18% inhibition at 0.5 mM) [Sandeep 2014]; Hg2+ (96% inhibition at 0.5 mM) [Sandeep 2014]; p-chloromercuribenzoate (80% inhibition at 0.1 mM, 94% at 0.5 mM) [Sandeep 2014]; Pb2+ (97% inhibition at 0.5 mM) [Sandeep 2014]; Teepol (43% inhibition at 0.5%) [Sandeep 2014]; Triton X-100 (10% inhibition at 0.5%) [Sandeep 2014]
KM in Borassus flabellifer: 0.33 mM for poly-D-galacturonic acid (pH 5.0, 40°C) [Sandeep 2014]
Specific activity in Borassus flabellifer: 322.9 µmol/min/mg (purified enzyme, pH 5.0, 40°C) [Sandeep 2014]
Source tissue in Borassus flabellifer: fruit [Sandeep 2014]
Subunits in Borassus flabellifer: monomer (1 * 66000, about, SDS-PAGE) [Sandeep 2014]
Molecular weight in Borassus flabellifer: 66000 Da (gel filtration) [Sandeep 2014]
pH optimum in Borassus flabellifer: 5 [Sandeep 2014]
pH range in Borassus flabellifer: 4-9 (activity range, 19% of maximal activity at pH 9.0) [Sandeep 2014]
Temperature optimum in Borassus flabellifer: 30-40 °C [Sandeep 2014]
Thermal stability in Borassus flabellifer: 60 °C (purified enzyme, pH 5.0, stable up to) [Sandeep 2014]; 70 °C (purified enzyme, pH 5.0, loss of 52% activity) [Sandeep 2014]; 80 °C (purified enzyme, pH 5.0, loss of 90% activity) [Sandeep 2014]
Purification in Borassus flabellifer: native enzyme 100.9fold from palm fruits to homogeneity by concanavalin A affinity chromatography [Sandeep 2014]
Names used in Borassus flabellifer: PG-3 [Sandeep 2014]; polygalacturonase-3 [Sandeep 2014]

Protein in Phytophthora parasitica: C5GZ69, C5GZ70, C5GZ71, AM587_10008461;L914_14449;L916_14508;L917_14322 (C5GZ72), C5GZ73, C5GZ74, C5GZ75, C5GZ76, C5GZ77, pppg1 (Q5C997) [Wu 2008]
Activators (+) in Phytophthora parasitica: highly induced during plant infection [Wu 2008]
Subunits in Phytophthora parasitica: x * 43000, SDS-PAGE [Wu 2008]; x * 40000, SDS-PAGE [Wu 2008]; x * 75000, SDS-PAGE [Wu 2008]; x * 43000-50000, SDS-PAGE [Wu 2008]; x * 45000-55000, SDS-PAGE [Wu 2008]; x * 55000-70000, SDS-PAGE [Wu 2008]
Molecular weight in Phytophthora parasitica: 35000 Da (sequence analysis) [Wu 2008]; 36000 Da (sequence analysis) [Wu 2008]; 37000 Da (sequence analysis) [Wu 2008]; 39000 Da (sequence analysis) [Wu 2008]; 40000 Da (sequence analysis) [Wu 2008]; 40000 Da (x * 40000, SDS-PAGE) [Wu 2008]; 43000 Da (x * 43000, SDS-PAGE) [Wu 2008]; 50000 Da (sequence analysis) [Wu 2008]; 75000 Da (x * 75000, SDS-PAGE) [Wu 2008]
pI in Phytophthora parasitica: 4 [Wu 2008]; 4.1 [Wu 2008]; 5 [Wu 2008]; 5.2 [Wu 2008]; 5.9 [Wu 2008]; 6.2 [Wu 2008]; 8.9 [Wu 2008]; 9.3 [Wu 2008]; 9.5 [Wu 2008]
Cloning in Phytophthora parasitica: expressed in Pichia pastoris. PVX as a vector to systemically express endoPG in Nicotiana benthamiana, the coding sequence downstream of the signal peptide of endoPG gene subcloned into pgR106:SP, in-frame with the signal peptide of tobacco PR1a, for secretion of the recombinant protein into the apoplast [Wu 2008]
Application in Phytophthora parasitica: endoPG genes play important roles in the pathogenesis of Phytophthora parasitica. Each gene causes specific effects, varying from no symptoms to dwarfism, necrosis, leaf curl, silvery leaf, and cracks in leaf stalks. Appearance of these effects depends on the expression of a endoPG protein with a normal active site in the apoplast. Each gene plays a distinct role in the decomposition of plant cell wall [Wu 2008]
Names used in Phytophthora parasitica: endoPG [Wu 2008]; endopolygalacturonases [Wu 2008]

Protein in Achaetomium sp. Xz-8: S5MK25 (isolated from a desert sand sample of Ningxia, China, gene pg I) [Tu 2013]
Substrates and products in Achaetomium sp. Xz-8: endo-PG I is a polygalacturonase of endo-type [Tu 2013]; pectin + H2O -> ? (citrus pectin) [Tu 2013]; polygalacturonic acid + H2O -> digalacturonic acid + galacturonic acid + trigalacturonic acid [Tu 2013]
Activators (+) in Achaetomium sp. Xz-8: 2-mercaptoethanol (activates by 24.5%) [Tu 2013]
Inhibitors (-) in Achaetomium sp. Xz-8: Ag+ (over 50% inhibition) [Tu 2013]; Ca2+ (over 50% inhibition) [Tu 2013]; Cr3+ (below 40% inhibition) [Tu 2013]; Cu2+ (below 40% inhibition) [Tu 2013]; EDTA (below 40% inhibition) [Tu 2013]; Mg2+ (below 40% inhibition) [Tu 2013]
Specific activity in Achaetomium sp. Xz-8: 28120 µmol/min/mg (purified recombinant enzyme, pH 6.0, 45°C) [Tu 2013]
Function in Achaetomium sp. Xz-8: evolution (the enzyme belongs to the family 28 of glycosyl hydrolases) [Tu 2013]; physiological function (the enzyme reduces the viscosity of papaya juice by 17.6% and increases its transmittance by 59.1%. The enzyme works synergistically with pectin methylesterase) [Tu 2013]
Post-translational modification in Achaetomium sp. Xz-8: glycoprotein (N-glycosylation) [Tu 2013]
Subunits in Achaetomium sp. Xz-8: x * 35400, about, sequence calculation, x * 36900, about, mass spectrometry [Tu 2013]
Molecular weight in Achaetomium sp. Xz-8: 35400 Da (x * 35400, about, sequence calculation, x * 36900, about, mass spectrometry) [Tu 2013]; 36900 Da (x * 35400, about, sequence calculation, x * 36900, about, mass spectrometry) [Tu 2013]
pH optimum in Achaetomium sp. Xz-8: 6 [Tu 2013]
pH range in Achaetomium sp. Xz-8: 4-6.5 (40% of maximal activity within this range) [Tu 2013]
Temperature optimum in Achaetomium sp. Xz-8: 45 °C [Tu 2013]
Temperature range in Achaetomium sp. Xz-8: 10-80 °C (activity range) [Tu 2013]
pH stability in Achaetomium sp. Xz-8: 3.5-8 (purified recombinant enzyme, 37°C, 1 h without substrate, over 75% activity remaining) [Tu 2013]
Thermal stability in Achaetomium sp. Xz-8: 35-45 °C (purified recombinant enzyme, pH 6.0, 1 h without substrate, completely stable) [Tu 2013]; 55 °C (purified recombinant enzyme, pH 6.0, 1 h without substrate,loss of 70% activity) [Tu 2013]
Cloning in Achaetomium sp. Xz-8: gene pg I, DNA and amino acid sequence determination and analysis, overexpression in Pichia pastoris in fed-batch fermentation [Tu 2013]
Purification in Achaetomium sp. Xz-8: recombinant enzyme from Pichia pastoris strain GS115 by ultrafiltration, gel filtration, and anion exchange chromatography, followed by deglycosylation of the proteins by endo-beta-N-acetylglucosaminidase H [Tu 2013]
Application in Achaetomium sp. Xz-8: food industry (the enzyme reduces the viscosity of papaya juice by 17.6% and increases its transmittance by 59.1%. Its favourable enzymatic properties make the enzyme attractive for potential applications in the juice industry) [Tu 2013]
Names used in Achaetomium sp. Xz-8: endo-PG I [Tu 2013]; endo-polygalacturonase [Tu 2013]

Protein in Rhizomucor pusillus: QM 346 [Foda 1984]; isolated from decomposting orange peels [Siddiqui 2012]
Natural substrates and products in Rhizomucor pusillus: polygalacturonic acid + H2O -> ? [Siddiqui 2012]
Substrates and products in Rhizomucor pusillus: pectin + H2O -> ? (highly esterified) [Foda 1984]; polygalacturonate + H2O -> oligogalacturonates [Foda 1984]; cellulose + H2O -> ? (37.8% activity compared to polygalacturonic acid) [Siddiqui 2012]; pectin + H2O -> ? (57% activity compared to polygalacturonic acid) [Siddiqui 2012]; polygalacturonic acid + H2O -> ? (best substrate) [Siddiqui 2012]; xylan + H2O -> ? (11% activity compared to polygalacturonic acid) [Siddiqui 2012]
Specific activity in Rhizomucor pusillus: 32.57 U/ml for crude enzyme and 61.35 U/ml for purified enzyme, pH 5.0, 55°C [Siddiqui 2012]
Localisation in Rhizomucor pusillus: extracellular [Siddiqui 2012]
Subunits in Rhizomucor pusillus: monomer (1 * 32000, SDS-PAGE) [Siddiqui 2012]
Molecular weight in Rhizomucor pusillus: 32000 Da (1 * 32000, SDS-PAGE) [Siddiqui 2012]
pH optimum in Rhizomucor pusillus: 4.5 [Foda 1984]; 5 [Siddiqui 2012]
pH range in Rhizomucor pusillus: 2-6 (pH 2.0: about 20% of maximal activity, pH 6.0: about 70% of maximal activity) [Foda 1984]
Temperature optimum in Rhizomucor pusillus: 50 °C [Foda 1984]; 55 °C [Siddiqui 2012]
Temperature range in Rhizomucor pusillus: 30-80 °C (30°C: about 70% of maximal activity, 80°C: about 50% of maximal activity) [Foda 1984]; 30-70 °C (27% and 13% of maximal activity at 30°C and 70°C, resepctively) [Siddiqui 2012]
pH stability in Rhizomucor pusillus: 1 (notable loss of activity irrespective of the period of exposure) [Foda 1984]; 5 (above, purified enzyme, 60°C, rapid inactivation) [Siddiqui 2012]
Thermal stability in Rhizomucor pusillus: 100 °C (5 min, complete inactivation) [Foda 1984]; 50 °C (purified enzyme, pH 4.0-5.0, 120 min, stable, rapid inactivation above) [Siddiqui 2012]; 60 °C (above, purified enzyme, pH 5.0, 48.2% activity remaining after 10 min) [Siddiqui 2012]; 70 °C (above, purified enzyme, pH 5.0, 9.3% activity remaining after 10 min) [Siddiqui 2012]
Purification in Rhizomucor pusillus: native enzyme 12.34fold by two different steps of gel filtration, to homogeneity [Siddiqui 2012]
Application in Rhizomucor pusillus: nutrition (application in extraction of juice from certain fruits and vegetables) [Foda 1984]
Names used in Rhizomucor pusillus: PGase [Siddiqui 2012]

Protein in Aspergillus tubingensis: P19805 [Tai 2013]
Natural substrates and products in Aspergillus tubingensis: pectin + H2O -> ? (coffee pectin) [Tai 2013]
Substrates and products in Aspergillus tubingensis: pectin + H2O -> ? (coffee pectin agar plate containing 2% crude pectin from coffee mucilage) [Tai 2013]
Metals and ions in Aspergillus tubingensis: Ba2+ (30% activation) [Tai 2013]; Ca2+ (62% activation) [Tai 2013]; Mn2+ (24% activation) [Tai 2013]; no effct by DTT [Tai 2013]
Inhibitors (-) in Aspergillus tubingensis: 2-mercaptoethanol [Tai 2013]; Al3+ (82% inhibition) [Tai 2013]; Co2+ (82% inhibition) [Tai 2013]; Cu2+ (strong inhibition of 90%) [Tai 2013]; diethyldicarbonate [Tai 2013]; EDTA [Tai 2013]; Hg2+ (complete inhibition) [Tai 2013]; iodoacetic acid [Tai 2013]; Mg2+ (40% inhibition) [Tai 2013]; N-bromosuccinimide (strong inhibition of 98%) [Tai 2013]; p-chloromercuribenzoate [Tai 2013]; SDS [Tai 2013]; Zn2+ (47% inhibition) [Tai 2013]
Specific activity in Aspergillus tubingensis: 189.8 µmol/min/mg (purified enzyme, pH 5.0, 50°C) [Tai 2013]
Source tissue in Aspergillus tubingensis: screening for a strain that exhibits high level of enzyme activity on coffee pectin, culture method optimzation. Sucrose (2%) and sodium nitrate (3%) are the best carbon and nitrogen sources, respectively, in solid-state fermentation at pH 4.0 and 35°C [Tai 2013]
pH optimum in Aspergillus tubingensis: 5 [Tai 2013]
Temperature optimum in Aspergillus tubingensis: 60 °C [Tai 2013]
pH stability in Aspergillus tubingensis: 3-7 (purified enzyme, 24 h, highly stable at) [Tai 2013]
Thermal stability in Aspergillus tubingensis: 50 °C (purified enzyme, half-life is 4 h) [Tai 2013]
Purification in Aspergillus tubingensis: native enzyme 5fold from solid-state fermentation on coffee pectin by ammonium sulfate fractionation, gel filtration, and anion exchange chromatography [Tai 2013]
Application in Aspergillus tubingensis: food industry (the enzyme improves the elimination of coffee mucilage) [Tai 2013]
Names used in Aspergillus tubingensis: PGase [Tai 2013]

Protein in Aspergillus luchuensis: IFO 4033 [Contreras Esquivel 2004]; studied in [Voget 2006]
Substrates and products in Aspergillus luchuensis: the enzyme is very efficient to extract pectin from lemmon protopectin and to macerate carrot tissues at pH 2.0 [Contreras Esquivel 2004]; polygalacturonic acid + H2O -> ? [Voget 2006]
Specific activity in Aspergillus luchuensis: 15 µmol/min/mg (PG5 in fermentation broth) [Voget 2006]; 1506 µmol/min/mg (100fold purified PG5) [Voget 2006]; 4585 µmol/min/mg (306fold purified PG5 fraction PGII) [Voget 2006]
Source tissue in Aspergillus luchuensis: culture filtrate [Contreras Esquivel 2004]
Post-translational modification in Aspergillus luchuensis: glycoprotein [Contreras Esquivel 2004]
Subunits in Aspergillus luchuensis: x * 60000, SDS-PAGE [Contreras Esquivel 2004]; monomer (41000, SDS-PAGE, PG5 fraction PGII) [Voget 2006]
Molecular weight in Aspergillus luchuensis: 40000 Da (gel filtration) [Contreras Esquivel 2004]; 60000 Da (x * 60000, SDS-PAGE) [Contreras Esquivel 2004]; 35500 Da (gel filtration, PG5 fraction PGIII) [Voget 2006]; 38000 Da (gel filtration, PG5 fraction PGII) [Voget 2006]; 41000 Da (41000, SDS-PAGE, PG5 fraction PGII) [Voget 2006]
pH optimum in Aspergillus luchuensis: 2-3 (high activity in the pH range 2.0-3.0 towards soluble and insoluble substrates, while being inactive at pH 5.0) [Contreras Esquivel 2004]; optimum pHs for PG5 fractions PGII and PGIII towards polygalacturonic acid are 4.7 and 5, respectively [Voget 2006]
pH range in Aspergillus luchuensis: 2-5 (high activity in the pH range 2.0-3.0 towards soluble and insoluble substrates, while being inactive at pH 5.0) [Contreras Esquivel 2004]; PG5 activity in the permeate decreases, as compared to fermentation broth, at pH values higher than 2.5 being negligible at pH 5.0 [Voget 2006]
pI in Aspergillus luchuensis: 3.55 (isoelectric focusing) [Contreras Esquivel 2004]; 5.3 (PG5 fraction PGII) [Voget 2006]
Purification in Aspergillus luchuensis: one-step concentration and partial purification of PG5 by adsorption to glass fiber microfilters, 100fold. By gel filtration two PG5 fractions (PGII and PGII), 306fold [Voget 2006]
Application in Aspergillus luchuensis: nutrition (the enzyme is very efficient to extract pectin from lemmon protopectin and to macerate carrot tissues at pH 2.0. These properties make the enzyme an interesting biocatalyst for industrial applications under highly acidic conditions) [Contreras Esquivel 2004]
Names used in Aspergillus luchuensis: PGI [Contreras Esquivel 2004]; endo-PG [Voget 2006]; non-acidic polygalacturonase [Voget 2006]; PG5 [Voget 2006]

Protein in Dipodascus klebahnii: SNO-3 [Sakai 1982a, Sakai 1982b]
Substrates and products in Dipodascus klebahnii: alpha-D-galacturonosyl-(1,4)-O-alpha-D-galacturonate + H2O -> D-galacturonic acid (no activity with digalacturonic acid) [Sakai 1982a]; alpha-D-galacturonosyl-(1,4)-O-alpha-D-galacturonosyl-(1,4)-O-alpha-D-galacturonate + H2O -> digalacturonic acid + galacturonate [Sakai 1982a]; alpha-D-galacturonosyl-(1,4)-O-alpha-D-galacturonosyl-(1,4)-O-alpha-D-galacturonosyl-(1,4)-O-alpha-D-galacturonate + H2O -> alpha-D-galacturonosyl-(1,4)-O-alpha-D-galacturonosyl-(1,4)-O-alpha-D-galacturonate + D-galacturonate [Sakai 1982a]; alpha-D-galacturonosyl-(1,4)-O-alpha-D-galacturonosyl-(1,4)-O-alpha-D-galacturonosyl-(1,4)-O-alpha-D-galacturonosyl-(1,4)-O-alpha-D-galacturonate + H2O -> alpha-D-galacturonosyl-(1,4)-O-alpha-D-galacturonosyl-(1,4)-O-alpha-D-galacturonate + alpha-D-galacturonosyl-(1,4)-O-alpha-D-galacturonate [Sakai 1982a]; polygalacturonate + H2O -> oligogalacturonates [Sakai 1982a, Sakai 1982b]; protopectin + H2O -> highly polymerized pectin [Sakai 1982b]
Inhibitors (-) in Dipodascus klebahnii: Ag+ [Sakai 1982a]; alpha-D-galacturonosyl-(1,4)-O-alpha-D-galacturonate (inhibition of pectic acid liquefying activity, no inhibition of protopectinase activity) [Sakai 1982a]; alpha-D-galacturonosyl-(1,4)-O-alpha-D-galacturonosyl-(1,4)-O-alpha-D-galacturonate (inhibition of pectic acid liquefying activity, no inhibition of protopectinase activity) [Sakai 1982a]; Ca2+ [Sakai 1982a]; Co2+ [Sakai 1982a]; galacturonate (inhibition of pectic acid liquefying activity, no inhibition of protopectinase activity) [Sakai 1982a]; Hg+ [Sakai 1982a]; Hg2+ [Sakai 1982a]; Mersalyl acid [Sakai 1982a]; PCMB [Sakai 1982a]
KM in Dipodascus klebahnii: 0.04 mM for polygalacturonic acid [Sakai 1982a]; 0.87 mM for alpha-D-galacturonosyl-(1,4)-O-alpha-D-galacturonosyl-(1,4)-O-alpha-D-galacturonosyl-(1,4)-O-alpha-D-galacturonosyl-(1,4)-O-alpha-D-galacturonate [Sakai 1982a]; 2.2 mM for alpha-D-galacturonosyl-(1,4)-O-alpha-D-galacturonosyl-(1,4)-O-alpha-D-galacturonosyl-(1,4)-O-alpha-D-galacturonate [Sakai 1982a]; 4.26 mM for alpha-D-galacturonosyl-(1,4)-O-alpha-D-galacturonosyl-(1,4)-O-alpha-D-galacturonate [Sakai 1982a]
Post-translational modification in Dipodascus klebahnii: glycoprotein (contains 1.7% sugar) [Sakai 1982b]
Subunits in Dipodascus klebahnii: monomer (1 * 40000, SDS-PAGE) [Sakai 1982b]
Molecular weight in Dipodascus klebahnii: 30000 Da (gel filtration) [Sakai 1982b]; 40000 Da (1 * 40000, SDS-PAGE) [Sakai 1982b]
pH optimum in Dipodascus klebahnii: 5 [Sakai 1982a]
Thermal stability in Dipodascus klebahnii: 50 °C (pH 5.0, stable up to) [Sakai 1982a]

Protein in Trichoderma reesei: QM9414 [Markovic 1985]; ATCC 26920 [Mohamed 2003]
Substrates and products in Trichoderma reesei: polygalacturonate + H2O -> oligogalacturonates [Markovic 1985]; pectin + H2O -> oligogalacturonides (the two enzymes PG1 and PG2 have higher affinity towards polygalacturonate derived from sugar beet pectin than polygalacturonate derived from lime pectin. Enzymatic activity decreases with increased degree of methylation of lime pectins) [Mohamed 2003]; polygalacturonate + H2O -> oligogalacturonides (the two enzymes PG1 and PG2 have higher affinity towards polygalacturonate derived from sugar beet pectin than polygalacturonate derived from lime pectin) [Mohamed 2003]
Source tissue in Trichoderma reesei: culture filtrate [Mohamed 2003]
Subunits in Trichoderma reesei: monomer (1 * 66000, PG1 or PG2, SDS-PAGE) [Mohamed 2003]
Molecular weight in Trichoderma reesei: 63000 Da (PG2, gel filtration) [Mohamed 2003]; 66000 Da (PG1, gel filtration) [Mohamed 2003]
pH optimum in Trichoderma reesei: 4.8 (and a second optimum at pH 5.1) [Markovic 1985]; 5.1 (and a second optimum at pH 4.8) [Markovic 1985]; 4.2 (PG2) [Mohamed 2003]; 4.5 (PG1) [Mohamed 2003]
pH range in Trichoderma reesei: 4.5-5.5 (pH 4.5: about 40% of maximal activity, pH 5.5: about 60% of maximal activity) [Markovic 1985]; 3.8-4.5 (pH 3.8: about 80% of maximal activity, pH 4.5: about 50% of maximal activity, PG2) [Mohamed 2003]; 3.8-4.9 (pH 3.8: about 40% of maximal acticity, pH 4.9: about 50% of maximal activity, PG1) [Mohamed 2003]
Temperature optimum in Trichoderma reesei: 40 °C (PG1) [Mohamed 2003]; 50 °C (PG2) [Mohamed 2003]
Temperature range in Trichoderma reesei: 20-50 °C (20°C: about 60% of maximal activity, 50°C: about 90% of maximal activity, 60°C: about 10% of maximal activity, PG1) [Mohamed 2003]; 30-60 °C (30°C: about 60% of maximal activity, 60°C: about 75% of maximal activity, 70°C: about 25% of maximal activity, PG2) [Mohamed 2003]
Thermal stability in Trichoderma reesei: 40 °C (15 min, PG1 loses about 30% of its activity, PG2 loses about 10% of its activity) [Mohamed 2003]; 50 °C (15 min, PG1 loses about 80% of its activity, PG2 loses about 10% of its activity) [Mohamed 2003]; 60 °C (15 min, PG1 loses about 90% of its activity, PG2 loses about 20% of its activity) [Mohamed 2003]; 70 °C (15 min, PG1 loses about 95% of its activity, PG2 loses about 85% of its activity) [Mohamed 2003]
Names used in Trichoderma reesei: PG1 [Mohamed 2003]; PG2 [Mohamed 2003]

Protein in Rhizopus stolonifer: studied in [Manachini 1987]; Ehr. ex Fr. [Trescott 1974]
Substrates and products in Rhizopus stolonifer: enzyme degrades pectic substances in orange peel [Manachini 1987]; polygalacturonate + H2O -> oligogalacturonates (nonmethoxylated polygalacturonic acid) [Manachini 1987]; pectic acid + H2O -> galacturonic acid oligomers [Trescott 1974]; polygalacturonate + H2O -> oligogalacturonates [Trescott 1974]
Metals and ions in Rhizopus stolonifer: Co2+ (stimulates) [Manachini 1987]; Fe3+ (stimulates) [Manachini 1987]; Mg2+ (stimulates) [Manachini 1987]
Inhibitors (-) in Rhizopus stolonifer: Mn2+ [Manachini 1987]; Zn2+ [Manachini 1987]; Ba2+ (1 mM, 25% inhibition) [Trescott 1974]; Hg2+ (1 mM, 87% inhibition) [Trescott 1974]; Mn2+ (1 mM, 21% inhibition) [Trescott 1974]
Localisation in Rhizopus stolonifer: extracellular (secreted during infection of strawberries) [Trescott 1974]
Molecular weight in Rhizopus stolonifer: 57000 Da (gel filtration) [Manachini 1987]; 60000 Da (calculation from sedimentation and diffusion data) [Trescott 1974]
pH optimum in Rhizopus stolonifer: 5 [Manachini 1987]; 4.6-4.8 [Trescott 1974]
Temperature optimum in Rhizopus stolonifer: 45 °C [Manachini 1987]
pH stability in Rhizopus stolonifer: 3 (30°C, 60% of the activity is retained at pH 3.0) [Manachini 1987]; 5 (30°C, 24 h, 94% of the activity is retained at pH 5.0) [Manachini 1987]; 4-6 (21°C, 20 min, stable) [Trescott 1974]
Thermal stability in Rhizopus stolonifer: 35 °C (stable up to) [Manachini 1987]; 60 °C (20 min, complete and irreversible inactivation) [Trescott 1974]
Purification in Rhizopus stolonifer: partial [Trescott 1974]

Protein in Fusarium oxysporum: studied in [Schejter 1988, Strand 1976]; f. sp. lycopersici [Di Pietro 1996]
Substrates and products in Fusarium oxysporum: polygalacturonate + H2O -> oligogalacturonates [Schejter 1988, Strand 1976, Di Pietro 1996]
Inhibitors (-) in Fusarium oxysporum: polygalacturonase-inhibiting protein (from tomato) [Di Pietro 1996]
Specific activity in Fusarium oxysporum: 148 µmol/min/mg (polygalacturonase 2) [Strand 1976]
Localisation in Fusarium oxysporum: extracellular [Di Pietro 1996]
Post-translational modification in Fusarium oxysporum: glycoprotein [Strand 1976]; glycoprotein (one major unglycosylated enzyme form and three major N-glycosylated isoforms. N-glycosylation is essential for secretion) [Di Pietro 1996]
Subunits in Fusarium oxysporum: monomer [Schejter 1988]; x * 35000, unglycosylated enzyme form, SDS-PAGE [Di Pietro 1996]; x * 37500, glycosylated enzyme form, SDS-PAGE [Di Pietro 1996]; monomer (x * 35000, unglycosylated enzyme form, SDS-PAGE) [Di Pietro 1996]; monomer (x * 37500, glycosylated enzyme form, SDS-PAGE) [Di Pietro 1996]
Molecular weight in Fusarium oxysporum: 37000 Da (equilibrium sedimentation) [Strand 1976]; 35000 Da (x * 35000, unglycosylated enzyme form, SDS-PAGE) [Di Pietro 1996]; 37500 Da (x * 37500, glycosylated enzyme form, SDS-PAGE) [Di Pietro 1996]
pH optimum in Fusarium oxysporum: 4 [Schejter 1988, Di Pietro 1996]
pH range in Fusarium oxysporum: 3.5-5 (75-100% of maximal activity in the pH-range 3.5-5.0) [Di Pietro 1996]
Temperature optimum in Fusarium oxysporum: 37 °C [Di Pietro 1996]
Temperature range in Fusarium oxysporum: 30-43 °C (80-100% of maximal activity between 30°C and 43°C) [Di Pietro 1996]
Thermal stability in Fusarium oxysporum: removal of large amounts of carbohydrate does not affect heat stability [Strand 1976]; 50 °C (24 h, about 10% loss of activity) [Strand 1976]; 55 °C (15-18% loss of activity per h) [Strand 1976]; 60 °C (1 h, more than 90% loss of activity per h) [Strand 1976]
Purification in Fusarium oxysporum: 2 electrophoretically distinct isoenzymes [Strand 1976]

Protein in Bacillus subtilis: studied in [Kusuma 2014]
Substrates and products in Bacillus subtilis: amylopectin + H2O -> ? [Kusuma 2014]; dextrose agar + H2O -> ? (potato dextrose agar) [Kusuma 2014]; pectin + H2O -> ? (high activity) [Kusuma 2014]; polygalacturonic acid + H2O -> galacturonic acid (best substrate) [Kusuma 2014]
Metals and ions in Bacillus subtilis: Ca2+ (activates slightly at 10 mM) [Kusuma 2014]; Mg2+ (activates slightly at 10 mM) [Kusuma 2014]
Activators (+) in Bacillus subtilis: ascorbic acid [Kusuma 2014]; L-cysteine [Kusuma 2014]
Inhibitors (-) in Bacillus subtilis: Hg2+ [Kusuma 2014]; Mn2+ [Kusuma 2014]; Zn2+ [Kusuma 2014]
Specific activity in Bacillus subtilis: 13790 µmol/min/mg (purified enzyme, pH 9.0, 60°C) [Kusuma 2014]
Localisation in Bacillus subtilis: extracellular [Kusuma 2014]
Source tissue in Bacillus subtilis: submerged fermentation on pectin [Kusuma 2014]
Subunits in Bacillus subtilis: x * 43000-66000, SDS-PAGE [Kusuma 2014]
pH optimum in Bacillus subtilis: 9 [Kusuma 2014]
pH range in Bacillus subtilis: 3-10 (activity range) [Kusuma 2014]
Temperature optimum in Bacillus subtilis: 60 °C [Kusuma 2014]
Temperature range in Bacillus subtilis: 20-90 °C (activity range) [Kusuma 2014]
pH stability in Bacillus subtilis: 9 (purified enzyme, 60°C, 60 min, stable) [Kusuma 2014]
Thermal stability in Bacillus subtilis: 40-50 °C (purified enzyme, pH 9.0, 60 min, stable) [Kusuma 2014]; 60 °C (purified enzyme, pH 9.0, 60 min, loss of 80% activity) [Kusuma 2014]
Purification in Bacillus subtilis: native enzyme 15fold by ammonium sulfate fractionation, dialysis, anion exchange and affinity chromatography [Kusuma 2014]
Names used in Bacillus subtilis: alkaline endo-PG [Kusuma 2014]

Protein in Pectobacterium carotovorum: subsp. atroseptica; ssp. carotovora [Ried 1986]; studied in [Schejter 1988, Collmer 1988, Pickersgill 1999, Sheehy 1987, Herlache 1997, Lei 1992]; ssp. carotovora [Pickersgill 1998, Palomaeki 1997, Saarilahti 1990]
Substrates and products in Pectobacterium carotovorum: polygalacturonate + H2O -> oligogalacturonates [Ried 1986, Schejter 1988, Collmer 1988, Pickersgill 1998, Pickersgill 1999, Sheehy 1987, Herlache 1997, Palomaeki 1997, Lei 1992, Saarilahti 1990]
Specific activity in Pectobacterium carotovorum: assay methods for polygalacturonase [Collmer 1988]
Localisation in Pectobacterium carotovorum: extracellular [Ried 1986, Collmer 1988, Herlache 1997]
Post-translational modification in Pectobacterium carotovorum: proteolytic modification [Herlache 1997]; proteolytic modification (polygalacturonase is synthesized with a 26-11 cleavable signal peptide) [Saarilahti 1990]
Variants in Pectobacterium carotovorum: K370M (no significant difference from wild-type enzyme) [Palomaeki 1997]; K370R (no significant difference from wild-type enzyme) [Palomaeki 1997]; K370T (no significant difference from wild-type enzyme) [Palomaeki 1997]; N371I (enzyme is entirely unstable) [Palomaeki 1997]; N371T (enzyme is entirely unstable) [Palomaeki 1997]; N373Y/V374D (nearly wild-type levels of secretion and stability) [Palomaeki 1997]; V374A (minor effect on both secretion and protein stability) [Palomaeki 1997]; V374D (severe effect on both secretion and protein stability) [Palomaeki 1997]
Subunits in Pectobacterium carotovorum: x * 43500, SDS-PAGE [Lei 1992]; x * 40064, calculation from nucleotide sequence [Saarilahti 1990]
Molecular weight in Pectobacterium carotovorum: 43500 Da (x * 43500, SDS-PAGE) [Lei 1992]; 40064 Da (x * 40064, calculation from nucleotide sequence) [Saarilahti 1990]
pH optimum in Pectobacterium carotovorum: 5.5 [Lei 1992, Saarilahti 1990]
Temperature optimum in Pectobacterium carotovorum: 37 °C [Lei 1992]; 35-45 °C [Saarilahti 1990]
Cloning in Pectobacterium carotovorum: expression in Escherichia coli [Lei 1992, Saarilahti 1990]

References:
[Ried 1986] Ried, J.L.; Collmer, A. Comparison of pectic enzymes produced by Erwinia chrysanthemi, Erwinia carotovora subsp. carotovora, and Erwinia carotovora subsp. atroseptica (1986), Appl. Environ. Microbiol., 52, 305-310.
[Markovic 1985] Markovic, O.; Slezarik, A.; Labudova, I. Purification and characterization of pectinesterase and polygalacturonase from Trichoderma reesei (1985), FEMS Microbiol. Lett., 27, 267-271.
[Schejter 1988] Schejter, A.; Marcus, L. Isozymes of pectinesterase and polygalacturonase from Botrytis cinerea Pers. (1988), Methods Enzymol., 161, 366-373.
[Collmer 1988] Collmer, A.; Ried, J.L.; Mount, M.S. Assay methods for pectic enzymes (1988), Methods Enzymol., 161, 329-335.
[Pickersgill 1998] Pickersgill, R.; Smith, D.; Worboys, K.; Jenkins, J. Crystal structure of polygalacturonase from Erwinia carotovora ssp. Carotovora (1998), J. Biol. Chem., 273, 24660-24664.
[Pickersgill 1999] Pickersgill, R.; Scott, M.; Smith, D.; Worboys, K.; Jenkins, J. Crystallization and preliminary crystallographic analysis of the endo-polygalacturonase from Erwinia carotovora ssp. carotovora (1999), Acta Crystallogr. Sect. D, 55, 320-322.
[Sheehy 1987] Sheehy, R.E.; Pearson, J.; Brady, C.J.; Hiatt, W.R. Molecular characterization of tomato fruit polygalacturonase (1987), Mol. Gen. Genet., 208, 30-36.
[Manachini 1987] Manachini, P.L.; Fortina, M.G.; Parini, C. Purification and properties of an endopolygalacturonase produced by Rhizopus stolonifer (1987), Biotechnol. Lett., 9, 219-224.
[Herlache 1997] Herlache, T.C.; Hotchkiss, A.T.; Burr, T.J.; Collmer, A. Characterization of the Agrobacterium vitis pheA gene and comparison of the encoded polygalacturonase with the homologous enzymes from Erwinia carotovora and Ralstonia solanacearum (1997), Appl. Environ. Microbiol., 63, 338-346.
[Foda 1984] Foda, M.S.; Rizk, I.R.S.; Gibriel, A.Y.; Basha, S.I. Biochemical properties of polygalacturonase, produced by Aspergillus aculeatus and Mucor pusillus (1984), Zentralbl. Mikrobiol., 139, 463-469.
[Sakai 1982a] Sakai, T.; Okushima, M.; Sawada, M. Some properties of endo-polygalacturonase from Trichosporon penicillatum SNO-3 (1982), Agric. Biol. Chem., 46, 2223-2231.
[Sakai 1982b] Sakai, T.; Okushima, M. Purification and crystallization of a protopectin-solubilizing enzyme from Trichosporon penicillatum (1982), Agric. Biol. Chem., 46, 667-676.
[Strand 1976] Strand, L.L.; Corden, M.E.; MacDonald, D.L. Characterization of two endopolygalacturonase isozymes produced by Fusarium oxysporum f. sp. lycopersici (1976), Biochim. Biophys. Acta, 429, 870-883.
[Trescott 1974] Trescott, A.S.; Tampion, J. Properties of the endopolygalacturonase secreted by Rhizopus stolonifer (1974), J. Gen. Microbiol., 80, 401-409.
[Palomaeki 1997] Palomaeki, T.; Saarilahti, H.T. Isolation and characterization of new C-terminal substitution mutations affecting secretion of polygalacturonase in Erwinia carotovora ssp. carotovora (1997), FEBS Lett., 400, 122-126.
[Di Pietro 1996] Di Pietro, A.; Roncero, M.I.G. Endopolygalacturonase from Fusarium oxysporum f. sp. lycopersici: purification, characterization, and production during infection of tomato plants. (1996), Phytopathology, 86, 1324-1330.
[Lei 1992] Lei, S.P.; Lin, H.C.; Wang, S.S.; Higaki, P.; Wilcox, G. Characterization of the Erwinia carotovora peh gene and its product polygalacturonase (1992), Gene, 117, 119-124.
[Saarilahti 1990] Saarilahti, H.T.; Heino, P.; Pakkanen, R.; Kalkkinen, N.; Palva, I.; Palva, E.T. Structural analysis of the pehA gene and characterization of its protein product, endopolygalacturonase, of Erwinia carotovora subspecies carotovora (1990), Mol. Microbiol., 4, 1037-1044.
[Mohamed 2003] Mohamed, S.A.; Christensen, T.M.I.E.; Mikkelsen, J.D. New polygalacturonases from Trichoderma reesei: characterization and their specificities to partially methylated and acetylated pectins (2003), Carbohydr. Res., 338, 515-524.
[Contreras Esquivel 2004] Contreras Esquivel, J.C.; Voget, C.E. Purification and partial characterization of an acidic polygalacturonase from Aspergillus kawachii (2004), J. Biotechnol., 110, 21-28.
[Voget 2006] Voget, C.E.; Vita, C.E.; Contreras Esquivel, J.C. One-step concentration and partial purification of Aspergillus kawachii non-acidic polygalacturonases by adsorption to glass fiber microfilters (2006), Biotechnol. Lett., 28, 233-239.
[Wu 2008] Wu, C.H.; Yan, H.Z.; Liu, L.F.; Liou, R.F. Functional characterization of a gene family encoding polygalacturonases in Phytophthora parasitica (2008), Mol. Plant Microbe Interact., 21, 480-489.
[Siddiqui 2012] Siddiqui, M.A.; Pande, V.; Arif, M. Production, purification, and characterization of polygalacturonase from Rhizomucor pusillus isolated from decomposting orange peels (2012), Enzyme Res., 2012, 138634.
[Tu 2013] Tu, T.; Meng, K.; Bai, Y.; Shi, P.; Luo, H.; Wang, Y.; Yang, P.; Zhang, Y.; Zhang, W.; Yao, B. High-yield production of a low-temperature-active polygalacturonase for papaya juice clarification (2013), Food Chem., 141, 2974-2981.
[Tai 2013] Tai, E.; Hsieh, P.; Sheu, S. Purification and characterization of polygalacturonase from screened Aspergillus tubingensis for coffee processing (2013), Food Sci. Technol. Res., 19, 813-818.
[Sandeep 2014] Sandeep, B.; Kishor Mohan, T.; Murugan, K. Purification and kinetic characterization of polygalacturonase-3 from palmyrah palm (Borassus flabellifer L) (2014), J. Plant Biochem. Biotechnol., 23, 221-224.
[Kusuma 2014] Kusuma, M.; Sri Rami Reddy, D. Purification and characterization of polygalacturonase using isolated Bacillus subtilis C4 (2014), Res. J. Microbiol., 9, 95-103.